Slc38a2 (MGI:MGI:1915010)
GO-CAM causal activity model. Organism: Mus musculus.

Annotated activities:
- Slc38a2 has amino acid transmembrane transporter activity [direct assay: PMID 17003038]
- Slc38a2 acts causally upstream of or within amino acid transport [direct assay: PMID 17003038]
Other statements:
- Slc38a2 (located in plasma membrane) [direct assay: PMID 17003038]